CRTC3 (CREB regulated transcription coactivator 3)
Signalling relations curated in SPIKE. Organism: Homo sapiens.

- Member of: CRTC (family)
- Interacts with: YWHAG (Y2H) [PMID 20936779]